EC 4.1.1, carboxy-lyases (SABIO-RK enzyme)
Class: Lyases > Carbon-carbon lyases > carboxy-lyases

Reactions measured:
- Pyruvate + CO2 <-> Enol-Oxaloacetate
- Pyruvate <-> CO2 + Acetaldehyde
- 4-Coumarate <-> CO2 + 4-Hydroxystyrene
- 3-(4-Hydroxyphenyl)pyruvate <-> CO2 + 4-Hydroxyphenylacetaldehyde
- 3,4-Dihydroxy-trans-cinnamate <-> CO2 + 3,4-Dihydroxystyrene
- L-Dopachrome <-> CO2 + 5,6-Dihydroxyindole
- CO2 + 4-Guanidinobutanal <-> 5-Guanidino-2-oxopentanoate
- 3-Phosphonopyruvate <-> CO2 + 2-Phosphonoacetaldehyde
- 3-Hydroxy-L-kynurenine <-> CO2 + 3-Hydroxykynurenamine
- H2O + (Z)-5-Oxohex-2-enedioate <-> CO2 + 4-Hydroxy-2-oxopentanoate
- 3-Hexaprenyl-4,5-dihydroxybenzoate <-> CO2 + 2-Hexaprenylphenol
- CO2 + 5-Aminoimidazole <-> 5-Amino-4-imidazole carboxylate
- CO2 + 5,6-Dihydroxyindole <-> 2-Carboxy-2,3-dihydro-5,6-dihydroxyindole
- 3-Octaprenyl-4-hydroxybenzoate <-> CO2 + 2-Octaprenylphenol
- 4-Hydroxy-L-threonine <-> CO2 + 3-Aminopropane-1,2-diol
- CO2 + Bis(4'-chlorophenyl)methane <-> Bis(4'-chlorophenyl)acetate
- 2-Hydroxy-3-carboxy-6-oxo-7-methylocta-2,4-dienoate <-> CO2 + 2-Hydroxy-6-oxo-7-methylocta-2,4-dienoate
- Caffeate <-> CO2 + 3,4-Dihydroxystyrene
- Ferulate <-> CO2 + 4-Vinylguaiacol
- UDPglucuronate <-> CO2 + UDPapiose
- UDPglucuronate <-> CO2 + UDP-D-xylose
- L-Serine <-> CO2 + Ethanolamine
- D-Serine <-> CO2 + Ethanolamine